Organism: Campylobacter fetus subsp. fetus (strain 82-40)

Sub-pathway: 5-amino-6-(D-ribitylamino)uracil from GTP
Step 1 of 4: GTP cyclohydrolase-2, gene ribA (CFF8240_1575), UniProt A0RR75, EC 3.5.4.25
  GTP + 4 H2O = 2,5-diamino-6-hydroxy-4-(5-phosphoribosylamino)-pyrimidine + formate + 2 phosphate + 3 H(+) [RHEA:23704]
  Cofactors: Zn(2+)
  Evidence for the pathway: by sequence model

Sub-pathway: riboflavin from 2-hydroxy-3-oxobutyl phosphate and 5-amino-6-(D-ribitylamino)uracil
Step 1 of 2: 6,7-dimethyl-8-ribityllumazine synthase, gene ribH (CFF8240_1334), UniProt A0RQJ7, EC 2.5.1.78
  (2S)-2-hydroxy-3-oxobutyl phosphate + 5-amino-6-(D-ribitylamino)uracil = 6,7-dimethyl-8-(1-D-ribityl)lumazine + phosphate + 2 H2O + H(+) [RHEA:26152]
  Function: Catalyzes the formation of 6,7-dimethyl-8-ribityllumazine by condensation of 5-amino-6-(D-ribitylamino)uracil with 3,4-dihydroxy-2-butanone 4-phosphate. This is the penultimate step in the biosynthesis of riboflavin.
  Evidence for the pathway: by sequence model

Pathway: riboflavin biosynthesis (cofactor biosynthesis) in Campylobacter fetus subsp. fetus (strain 82-40).
